Curated chemical-gene interactions, Comparative Toxicogenomics Database (part 2 of 3)
Organism: Mus musculus

- Hmox1, Hpse, Hs1bp3, Hscb, Hsd3b1, Hsd3b7, Hspb8, Hvcn1, Hyi, Icosl, Id1, Id3, Idua, Ier3, Ifi27, Ift122, Ift172, Igfbp4, Igfbp6, Igsf23, Il1rapl2, Il23a, Il31, Impact, Impdh1, Inpp5k, Insl6, Ip6k1, Iqcb1, Irf2bp2, Irgm2, Isg15, Isg20, Islr, Itgb1bp1, Itgb5, Itgb7, Jagn1, Jdp2, Jph3, Kcnu1, Kctd14, Kctd15, Kctd2, Kctd6, Kdm1b, Kdm4a, Kdm7a, Kdsr, Kiz, Klf11, Klf5, Klf6, Klhl29, Klk5, Klra3, Krtcap2, Kyat1, L1cam, Lamp2, Lamtor3, Lcn2, Lemd2, Leprotl1, Lgals8, Lhfpl2, Lipk, Lix1, Lmbrd1, Lmo7, Lonp1, Lonrf3, Lox, Lrif1, Lrrc39, Lrrc51, Lrrfip1, Lsm10, Ltk, Ly6c2, Ly6i, Ly96, Lyrm1, Madd, Maff, Mamdc2, Map1lc3a, Map1lc3b, Map6d1, Mapk1ip1, Mapk8ip2, Mapre3, Masp1, Matn3, Mcam, Mccc1, Mcfd2, Mcoln1, Mcrip1, Mef2b, Slc61a1, Mib2, Mideas, Mien1, Mknk1, Mmp11, Mmp19, Mocs2, Mospd1, Mrgprb1, Mrpl22, Mrpl24, Mrps18b, Msantd3, Mst1, Mt1, Mterf1b, Mthfr, Mtmr3, Myd88, Myo7a, Myt1, Naaa, Naga, Nagk, Naglu, Naip2, Napb, Nat3, Nat9, Naxd, Nceh1, Ncoa1, Ncr1, Ndel1, Ndrg1, Ndrg4, Nectin2, Nectin4, Nemp2, Neu1, Nfe2l1, Nfil3, Nfkb2, Nfkbiz, Nfu1, Ngrn, Ninj1, Nipal2, Nipal3 (PMID 34520793)
- Noct, Npc2, Nqo1, Nrcam, Nrip2, Nrp2, Nsun4, Ntrk1, Nudt14, Nupr1, Nxf7, Odad4, Ogdhl, Oit3, Olfm2, Omt2b, Optn, Or11i1, Or1ad8, Or1e16, Or1e34, Or1j12, Or4c101, Or4c11b, Or51aa2, Or52e19b, Or5an10, Or5b108, Or5b116, Or5d38, Or5m10b, Or5p61, Or5t15, Or5t18, Or6c1, Or6c219, Or6c75, Or6d13, Or7g20, Or8b4, Or8h10, Or8h7, Or8k25, Orai3, Osbpl2, Osbpl6, Otub2, P2rx3, P2rx4, Palld, Paqr3, Pard6a, Parp10, Parp3, Parvg, Pbx4, Pcbd2, Pdcd2, Pdcd2l, Pdcd4, Pdgfa, Pdgfrb, Pdlim3, Pfn4, Phf10, Phgdh, Phkg1, Phyh, Pi16, Pi4kb, Pik3ip1, Pip4p1, Pkd2l2, Pkhd1, Pla2g2e, Plat, Pld3, Pld4, Plekho2, Plin2, Plin3, Plk3, Pltp, Pm20d2, Pnma8a, Pogk, Pparg, Ppil6, Ppp1r15a, Ppp1r3a, Ppp2r5b, Pramel27, Prex2, Prkar1b, Prkcd, Prkd2, Prkg1, Prkg2, Prmt3, Procr, Prph, Prr13, Prss36, Psd, Ptgir, Ptgr2, Ptgs1, Ptpn21, Ptpn23, Ptprt, Ptrh1, Ptrh2, Pvr, Pycr1, Pyroxd2, Rab28, Rab34, Rab39b, Rabgap1l, Rbm43, Rbms2, Rbp4, Rchy1, Rec8, Reck, Recql4, Reep2, Renbp, Rfesd, Rftn1, Rhbdd1, Rhbdf2, Rhoc, Rhoq, Rhov, Rhox2a, Rhox2c, Rhox2d, Rhox2e, Rhox2f, Rhox2g, Rhox2h, Rhox3a, Rhox3c, Rhox3g, Rhox4c, Rhox4d, Rhox4e, Rhox4g, Ric8a (PMID 34520793)
- Rin1, Rnd1, Rnf11, Rnf125, Rnf166, Rnf185, Rnf213, Rnf25, Rnft2, Rnh1, Rorc, Rpgrip1, Rpl22l1, Rps19, Rps5, Rps6kl1, Rpusd3, Rragc, Rrm2b, Rsph9, Rsrp1, Rtl8c, Rufy1, S100a1, S100a9, Samd13, Saraf, Sat1, Scg2, Scly, Scpep1, Sdc3, Sel1l, Sema4d, Septin8, Serhl, Serpinf1, Sertad2, Sesn2, Setd6, Sfrp4, Sgcb, Sgms1, Sgms2, Sgpl1, Sgsm2, Sh3bgrl3, Sh3d19, Sh3tc2, Shisa5, Sirt2, Slamf9, Slc11a1, Slc12a4, Slc16a14, Slc16a7, Slc17a2, Slc1a4, Slc20a1, Slc22a28, Slc25a27, Slc25a33, Slc25a37, Slc26a11, Slc27a1, Slc27a4, Slc2a6, Slc2a9, Slc35e4, Slc38a6, Slc38a7, Slc39a11, Slc46a3, Slc47a1, Slc48a1, Slc4a5, Slc66a3, Slc6a9, Slc7a11, Slc7a7, Slx1b, Smagp, Smcr8, Smim14, Smim3, Smyd3, Snai2, Sncg, Snx10, Snx2, Snx33, Soat1, Soat2, Sorbs3, Sorcs2, Sp6, Spata19, Spata2, Spdye4a, Speer4d, Spi1, Spink10, Spint1, Spo11, Spred3, Spry3, Sqstm1, Srpk2, Srxn1, Ss18l2, Ssh3, St3gal3, St6galnac3, Stac2, Stam, Stard3nl, Stard5, Stau2, Stc2, Stk32a, Stk40, Stmn4, Stoml1, Stx4a, Stxbp2, Suox, Supt3, Syde2, Syn2, Sync, Syne1, Syngr1, Synj2, Syt13, Syt4, Syt5, Taf1b, Tanc1, Tas2r144, Tatdn1, Tbc1d9b, Tbkbp1, Tbrg1, Tbx1, Tcea1, Tceanc2, Tcn2, Tdpoz1, Ten1, Terb1 (PMID 34520793)
- Tex14, Tex15, Tex264, Tfe3, Tfr2, Tgif1, Th, Thumpd2, Thyn1, Tigd2, Timd2, Tlr4, Tm6sf1, Tmbim1, Tmed3, Tmem106a, Tmem116, Tmem144, Tmem145, Tmem150a, Tmem17, Tmem175, Tmem192, Tmem219, Tmem229b, Tmem231, Tmem242, Catsperh, Tmem54, Tmem63c, Tnfaip2, Tnfrsf12a, Tnfrsf13b, Tnfsf15, Tns2, Tom1, Tom1l2, Tor3a, Tpk1, Tppp3, Tpra1, Traf3ip2, Trak1, Trib3, Trim32, Trim47, Trim66, Trnp1, Trp53inp1, Trpv2, Tsc22d3, Tspan10, Tspyl3, Tspyl4, Ttc12, Ttc39b, Ttll11, Tuba4a, Tut4, Txndc16, Txnrd1, Uap1l1, Ube2h, Ube2w, Ubr4, Ubxn10, Uckl1, Ugt2b37, Unc93b1, Usp11, Uvrag, Vegfa, Vegfb, Vmn1r125, Vmn1r129, Vmn1r170, Vmn1r192, Vmn1r209, Vmn1r216, Vmn1r222, Vmn2r101, Vmn2r104, Vmn2r112, Vmn2r59, Vmn2r97, Vps13d, Vps26a, Vwa5b1, Wars1, Wars2, Washc1, Mettl27, Wdr45, Wdr7, Wdr73, Wfs1, Wrap73, Wwtr1, Xkr4, Xlr3a, Xlr5a, Xpnpep3, Xrcc6, Xylb, Ypel2, Ypel3, Ypel5, Zbtb11os1, Zbtb21, Zbtb24, Zbtb7c, Zc3h6, Zdhhc1, Zdhhc22, Zfp110, Zfp169, Zfp180, Zfp189, Zfp286, Zfp30, Zfp593, Zfp655, Zfp689, Zfp703, Zfp709, Zfp712, Zfp874b, Zfp938, Zfp94, Zfp940, Zfp941, Zfp977, Zfp984, Zscan4d, Zxdc, Zyg11b (PMID 34520793)
- C1qtnf1, Cemip, Clcn5, Cxcl1, Dkkl1, Egr2, Enpp1, Fap, Fgf10, Fgf23, Gata2, Gdf10, Hlf, Igf1, Inmt, Itgb2, Lpar4, Marcksl1, Ngf, Nos1, Pawr, Ptger4, S1pr1, Slc8a1, Tgm2, Tmem64, Trib2, Vwf, Wnt10b (PMID 35715053)
- Adgre1, Cybb, Il1b, Il6, Nos2, Tnf (PMID 35741090)
- Ca3, Prdx2, S100a6, Uba52 (PMID 23892563)
- Slc6a4, Tph1, Tph2 (PMID 40569082)
- Arc (PMID 30557575)
- Bdnf (PMID 24079995)
- Cacna1c (PMID 30868487)

The compound results in decreased expression of mRNA:
- A3galt2, Aaas, Aadac, Aadat, Aamp, Aars1, Aars2, Aatf, AB124611, Abat, Abca4, Abca9, Abcb6, Abcb8, Abcc8, Abcd2, Abcd3, Abcd4, Abce1, Abcf2, Abcg2, Abcg3, Abcg5, Abhd10, Abhd3, Abitram, Abl1, Abracl, Abraxas1, Abt1, Abtb2, Acaa2, Acad8, Acads, Acan, Accs, Acin1, Acod1, Acp1, Acsf2, Acss3, Acta1, Actc1, Actg2, Actl6a, Actn1, Actn4, Actr5, Actr8, Acvr2b, Ada, Mapda, Adam10, Adam17, Adam8, Adamts12, Adamts14, Adamts6, Adamts7, Adamts8, Adamts9, Adamtsl5, Adat1, Adat3, Adcy4, Adgra2, Adgra3, Adgre5, Adgrg1, Adgrg3, Adgrg5, Adgrg6, Adh1, Adnp, Adnp2, Adpgk, Adprm, Adsl, Aebp2, Afg2a, Afg3l2, Agpat2, Ahctf1, Ahcy, Ahsa1, Ahsa2, Ahsg, Aida, Aimp1, Ak2, Akap10, Akap12, Akap8, Akap8l, Akr1b8, Akr1e1, Aldh16a1, Aldh3b2, Aldh4a1, Aldh7a1, Alg3, Alg8, Alkbh4, Alox12, Alpl, Als2, Alx1, Alx4, Alyref, Amh, Amotl1, Amt, Anapc15, Anapc2, Anapc5, Anapc7, Angptl4, Ankle1, Ankrd13a, Ankrd16, Ankrd2, Ankrd26, Ankrd33b, Ankrd49, Ankrd50, Anks1, Anks3, Anln, Ano10, Ano6, Anp32b, Anp32e, Anxa11, Anxa3, Anxa4, Anxa5, Anxa6, Anxa7, Ap1g1, Ap1g2, Ap1m1, Ap4m1, Ap5m1, Apba3, Apc, Apc2, Apcdd1, Apex1, Api5, Aplnr (PMID 37019170)
- Apobec2, Apoh, Apon, Appbp2, Aqp1, Aqp6, Aqr, Arap1, Arap3, Arhgap10, Arhgap11a, Arhgap17, Arhgap18, Arhgap25, Arhgap27, Arhgap28, Arhgap30, Arhgap31, Arhgap42, Arhgap45, Arhgap8, Arhgef10, Arhgef10l, Arhgef2, Arhgef25, Arhgef39, Arhgef40, Arhgef5, Arid3a, Arid3b, Arl2bp, Arl5b, Arl6ip4, Armc5, Arnt, Arpc1b, Arpc4, Arsi, Art4, As3mt, Asap3, Asb4, Ascc2, Ascl1, Ascl2, Asf1a, Ash2l, Asic3, Aspdh, Aspn, Aste1, Atad2, Atad3a, Atad5, Ate1, Atf1, Atf6b, Atf7ip2, Atg4b, Atic, Atl1, Atm, Atoh1, Atoh8, Atp23, Atp2a3, Atp5f1a, Atp5f1b, Atp5pd, Atp5po, Atp6v0a2, Atp8a2, Atpsckmt, Atr, Atxn7l2, Aunip, Auts2, Aven, Avil, B3galt4, B3galt9, B3gnt9, Bace1, Bag6, Bahcc1, Bahd1, Baiap2l1, Banf1, Bard1, Barhl1, Batf3, Baz1a, Baz1b, Baz2b, Bbs12, Bbs2, Bbx, Bccip, Bche, Bcl10, Bcl2l12, Bcl7c, Bclaf1, Bet1, Bfar, Bhlhe23, Bik, Bin2, Birc5, Blmh, Blvrb, Bmf, Bmp1, Bmp4, Bmp5, Bms1, Bnc1, Bnip2, Bnipl, Boc, Bop1, Bora, Brat1, Brd2, Brd3, Brd7, Brd8, Brd9, Brix1, Brms1, Brms1l, Brpf1, Brpf3, Btbd17, Btf3, Btg2, Btg3, Bub1, Bub1b, Bub3, Bud13, Bud23, C1qbp, C1ql2, C1ql4, C1qtnf12, C1qtnf6, C2cd3, C2cd5, Cabp7, Cacfd1 (PMID 37019170)
- Cactin, Cacybp, Cad, Cald1, Calu, Camkmt, Cand2, Cap1, Prss8, Caprin1, Caprin2, Capza1, Ca2, Ca6, Ca9, Card6, Carhsp1, Carm1, Carnmt1, Casd1, Caskin2, Casp2, Casp6, Casp8ap2, Casq2, Cast, Cat, Cbln1, Cbx1, Cbx2, Cbx3, Cbx5, Cc2d1b, Ccar1, Ccdc102a, Ccdc137, Ccdc14, Ccdc163, Ccdc18, Ccdc181, Ccdc191, Ccdc3, Ccdc34, Ccdc51, Ccdc61, Ccdc69, Ccdc77, Ccdc8, Ccdc89, Ccdc90b, Cchcr1, Ccl7, Ccm2, Ccn4, Ccnb1, Ccnb2, Ccnd1, Ccnd3, Ccne2, Ccnf, Ccnj, Ccnk, Ccnl1, Ccnl2, Ccnt2, Ccnyl1, Ccr1, Ccr2, Ccrl2, Ccs, Cct2, Cct3, Cct4, Cct5, Cct7, Cct8, Cd164, Cd2ap, Cd2bp2, Cd38, Cd83, Cdc123, Cdc14a, Cdc14b, Cdc16, Cdc20, Cdc23, Cdc25b, Cdc25c, Cdc34, Cdc37, Cdc42ep5, Cdc42se2, Cdc45, Cdc5l, Cdc7, Cdca4, Cdca7, Cdca7l, Cdca8, Cdh11, Cdh19, Cdh3, Cdh5, Cdin1, Cdk1, Cdk12, Cdk2, Cdk2ap1, Cdk5rap2, Cdkn1c, Cdkn2c, Cdkn3, Cdon, Cdt1, Cdv3, Cdyl, Cdyl2, Cebpz, Cecr2, Cela1, Celf3, Celf5, Cemip, Cemip2, Cenpa, Cenpc1, Cenpe, Cenpf, Cenph, Cenpk, Cenpl, Cenpn, Cenpo, Cenpp, Cenpq, Cenps, Cenpt, Cenpu, Cenpw, Cep152, Cep162, Cep164, Cep19, Cep192, Cep295, Cep44, Cep55, Cep57, Cep57l1, Cep63 (PMID 37019170)
- Cep72, Cep76, Cep78, Cep85, Cercam, Ces2a, Cetn3, Cfap43, Cfap57, Cfdp1, Cfi, Cfl1, Cflar, Cgnl1, Cgrrf1, Ch25h, Chaf1b, Champ1, Chchd1, Chchd3, Chchd7, Chd1, Chd1l, Chd4, Chd7, Chek1, Chek2, Cherp, Chgb, Chmp1b, Chordc1, Chp2, Chrac1, Chrdl2, Chst13, Chst14, Chtf18, Chtf8, Chuk, Ciao2a, Ciao3, Cib1, Cip2a, Ciz1, Ckap2, Ckap2l, Ckap4, Ckap5, Cklf, Ckm, Cks1b, Cks2, Cldn11, Cldn12, Cldn6, Cldn7, Clec14a, Clec18a, Clec4a3, Clec4n, Clic1, Clic4, Clint1, Clk2, Clmn, Cln6, Clns1a, Clp1, Clpx, Ift38, Cluh, Clybl, Cmklr1, Cmss1, Cmtm3, Cmtm7, Cnksr3, Cnmd, Cnn1, Cnn2, Cnn3, Cnot1, Cnot11, Cnot3, Cnot9, Cnpy1, Cnpy2, Cnpy4, Cntn2, Cntrl, Cog4, Coil, Col11a1, Col11a2, Col12a1, Col13a1, Col14a1, Col16a1, Col18a1, Col1a2, Col26a1, Col27a1, Col2a1, Col3a1, Col4a1, Col4a2, Col5a1, Col5a2, Col6a1, Col6a2, Col6a3, Col8a1, Col8a2, Col9a1, Col9a2, Col9a3, Colec12, Commd1, Comp, Copg1, Cops2, Cops4, Cops5, Cops6, Copz2, Coq6, Coq8b, Coq9, Cotl1, Cox10, Cox6a2, Cox6b2, Cpa1, Cpn2, Cpsf1, Cpsf3, Cpsf6, Cpt1a, Cpt2, Cpxm1, Cpz, Crabp1, Crabp2, Crb2, Crispld1, Crispld2, Crnkl1, Crocc, Crtap, Crybb2 (PMID 37019170)
- Crybg3, Cryzl2, Csad, Cse1l, Csk, Csnk2b, Cspg4b, Csrp1, Cstf1, Cstf3, Ctbp2, Ctbs, Ctc1, Ctcf, Ctdsp1, Cth, Ctnna1, Ctsc, Cttn, Cul1, Cul7, Cux1, Cwc15, Cwc22, Cwc27, Cxcl1, Cxcl5, Cxcr4, Cxxc1, Cyb5d1, Cyb5r1, Cyb5r4, Cyba, Cybc1, Cyc1, Cyfip1, Cyp1b1, Cyp20a1, Cyp27a1, Cyth4, Cytl1, Czib, D16Ertd472e, D3Ertd751e, Dab1, Dab2, Dach1, Dap, Dap3, Dars1, Dars2, Daxx, Dazap1, Dbf4, Dbt, Dbx1, Dcaf1, Dcaf12, Dcaf15, Dcaf17, Dcakd, Dcc, Dcp1a, Dcps, Dctd, Ddah2, Ddb1, Ddi2, Ddias, Ddit3, Ddr1, Ddx1, Ddx10, Ddx11, Ddx17, Ddx18, Ddx19a, Ddx20, Ddx21, Ddx23, Ddx27, Ddx39a, Ddx39b, Ddx41, Ddx49, Ddx51, Ddx52, Ddx54, Ddx56, Decr1, Dek, Dele1, Dennd2a, Dennd2b, Dennd2c, Denr, Depdc1b, Dera, Derl2, Dffa, Dgcr8, Dhh, Dhodh, Dhrs4, Dhx15, Dhx29, Dhx33, Dhx34, Dhx36, Dhx37, Dhx38, Dhx40, Dhx9, Diaph3, Dicer1, Dido1, Dip2b, Dis3, Dkk1, Dkk2, Dld, Dlk1, Dll3, Dlst, Dlx3, Dmap1, Dmrtb1, Dmtf1, Dnaaf1, Dnaaf2, Dnaaf5, Dnai3, Dnaja1, Dnaja2, Dnajb1, Dnajc11, Dnajc14, Dnajc2, Dnajc9, Dnm2, Dnmbp, Dnmt1, Dnmt3a, Dnmt3b, Dnpep, Dnph1, Dnttip1, Dnttip2, Dock1, Dock4 (PMID 37019170)
- Dock6, Dock7, Dok3, Donson, Dpf1, Dpf2, Dph5, Dpp3, Dpp9, Dpysl4, Dqx1, Draxin, Drd4, Drg2, Drosha, Dsc2, Dse, Dsn1, Dsp, Dtymk, Dus1l, Dus3l, Dusp10, Dusp4, Duxbl1, Dvl3, Dxo, Dynll2, Dynlt1a, Dynlt1f, Dyrk1b, Dyrk3, E2f4, E2f6, Eaf1, Ears2, Ebf2, Ebna1bp2, Ecd, Eci1, Eci2, Eci3, Ecscr, Ect2, Edem1, Edn3, Eed, Eef1a1, Eef1akmt4, Eef1b2, Eef1d, Eef1g, Eefsec, Efcab11, Efcc1, Efemp2, Efhd2, Efna1, Efna5, Eftud2, Egfl7, Egfl8, Egflam, Ehd4, Ehhadh, Ehmt1, Eif1a, Eif1ad, Eif2a, Eif2ak2, Eif2ak4, Eif2b1, Eif2b2, Eif2b4, Eif2b5, Eif2s1, Eif2s2, Eif3a, Eif3b, Eif3c, Eif3d, Eif3e, Eif3g, Eif3h, Eif3j1, Eif3j2, Eif3l, Eif3m, Eif4a1, Eif4a3, Eif4b, Eif4e2, Eif4e3, Eif4ebp1, Eif4enif1, Eif4g1, Eif5b, Elavl1, Elf1, Elf2, Elf5, Elk3, Elmo3, Eloa, Elovl1, Elovl2, Elovl7, Elp1, Elp2, Elp4, Elp5, Emc8, Emcn, Emid1, Emilin1, Emilin2, Emilin3, Eml4, Emp1, Emp3, Enah, Endov, Eng, Eno1b, Entpd1, Epb41, Epb41l2, Epb41l5, Epb42, Epc1, Epc2, Epha2, Epha4, Epha8, Ephb2, Ephb4, Epop, Eprs1, Eps8l1, Epyc, Eral1, Erbb3, Erbin, Ercc2, Ercc5, Ercc6l2, Ercc8, Erf, Erfl, Erg (PMID 37019170)
- Erh, Eri1, Eri2, Erlin1, Ermap, Esam, Esco1, Esf1, Esrp1, Esrp2, Esrrb, Esyt1, Etaa1, Etfa, Etfb, Etfdh, Etl4, Ets1, Etv3, Etv6, Eva1b, Evc2, Ewsr1, Exo5, Exoc3, Exoc3l2, Exoc4, Exosc10, Exosc2, Exosc3, Exosc7, Exosc8, Extl1, Eya4, Ezh2, Fadd, Faf1, Faf2, Fah, Fam110a, Timcc, Fam161b, Fam167b, Fam169a, Fam181a, Fam193a, Fam3b, Fam43a, Fam72a, Fam78a, Sack1b, Sack1f, Sack1g, Fam89a, Fam98b, Fancc, Fancd2, Fancf, Fancl, Fancm, Farsa, Fastkd2, Fat2, Faxc, Fbf1, Fbl, Fbln2, Fbn1, Fbn2, Fbxl12, Fbxl19, Fbxl22, Fbxl7, Fbxo22, Fbxo30, Fbxw8, Fcgr1, Fcgr3, Fcor, Fdxr, Fem1c, Fermt1, Fermt3, Fes, Fgd6, Fgf10, Fgf17, Fgf2, Fgf8, Fgfr4, Fgl1, Fh1, Fhdc1, Fhip2b, Fhl3, Fhod1, Fignl2, Filip1l, Firrm, Fiz1, Fkbp10, Fkbp14, Fkbp3, Fkbp4, Flnb, Flnc, Flvcr1, Flywch1, Fmn2, Fmnl3, Fmo1, Fndc9, Fnta, Foxa2, Foxb2, Foxc1, Foxc2, Foxd2, Foxj1, Foxl1, Foxl2, Foxm1, Foxp4, Fras1, Frem1, Frk, Fscn1, Fst, Fstl1, Fstl3, Ftsj3, Fubp1, Fubp3, Fus, Fxn, Fxr1, Fzd10, Fzd2, Fzd3, Fzr1, G3bp1, G3bp2, Gabpa, Gabpb2, Gabrp, Gadd45a, Gadd45g, Galk1, Galnt1, Galnt10 (PMID 37019170)
- Galnt12, Galnt16, Ganab, Gar1, Garem2, Garin3, Gart, Gask1a, Gata2, Gata3, Gatad2a, Gatb, Gatd3a, Gcdh, Gckr, Gclm, Gcnt1, Gcsh, Gdf11, Gdf15, Gdf7, Gdnf, Gdpgp1, Gemin2, Gemin5, Gemin6, Gfm1, Gfm2, Gfra3, Gga2, Ggn, Ghr, Ghrl, Gigyf2, Gimap4, Gimap6, Gin1, Gins3, Gins4, Git2, Gja1, Gjb2, Gjb3, Gjb6, Gjc1, Gkap1, Gldc, Gle1, Gli1, Gli2, Gli3, Glipr2, Glis2, Glmn, Glrx3, Glrx5, Gltp, Glyctk, Gmeb1, Gmfg, Gmnn, Gna12, Gnb3, Gng11, Gng8, Gnl2, Gnl3, Gnpat, Golt1a, Golt1b, Gp1ba, Gp5, Gp6, Gp9, Gpatch2, Gpatch4, Gpbp1l1, Gpc2, Gpn1, Gpn3, Gpr108, Gpr137b, Gpr183, Gpr20, Gphr, Gprc5c, Gps1, Gpsm2, Gpx7, Gramd2b, Grap, Grap2, Grem2, Grhl1, Grpel1, Grsf1, Grwd1, Gspt1, Gss, Gsta3, Gstcd, Gstm2, Gstm7, Gstt3, Gstz1, Gsx1, Gtf2e1, Gtf2e2, Gtf2f1, Gtf2h3, Gtf2i, Gtf3c1, Gtf3c2, Gtf3c4, Gtf3c5, Gtf3c6, Gtpbp10, Gtpbp3, Gtpbp4, Gtsf1l, Guca2a, Gucd1, Gucy2c, Gulp1, Gxylt1, Gxylt2, Gypc, Gys1, Gys2, Gzmm, H1f10, H2ac25, H2ax, H2az1, H2az2, H2bc12, H3c3, H4c1, Hacd4, Hadh, Hadha, Hadhb, Hand1, Hao2, Hapln1, Hapln3, Harbi1, Haspin, Hat1, Haus1 (PMID 37019170)
- Haus3, Haus5, Haus6, Haus8, Hax1, Hba-x, Hbb-bh1, Hbb-y, Hbp1, Hbq1b, Hbs1l, Hdac1, Hdac2, Hdgf, Hdgfl2, Hdhd2, Hdlbp, Heatr1, Heatr3, Heatr5a, Heatr5b, Heatr6, Hells, Helq, Helt, Herc4, Hes5, Hes6, Hesx1, Hexim1, Heyl, Hhat, Hibadh, Hibch, Hic1, Hic2, Hif1a, Hif1an, Hikeshi, Hinfp, Hirip3, Hjurp, Hlf, Hltf, Hlx, Hmbs, Hmcn1, Hmg20b, Hmga1, Hmga2, Hmgb2, Hmgn1, Hmgn2, Hmox1, Hmx1, Hnrnpa0, Hnrnpa1, Hnrnpa2b1, Hnrnpa3, Hnrnpab, Hnrnpc, Hnrnpd, Hnrnpf, Hnrnph1, Hnrnph3, Hnrnpk, Hnrnpl, Hnrnpm, Hnrnpr, Hnrnpu, Hnrnpul2, Homer3, Hook3, Hoxd1, Hoxd8, Hpf1, Hpgd, Hpn, Hps5, Hpx, Hrob, Hsd11b2, Hsd17b4, Hsd3b3, Hsd3b6, Hsf1, Hsf2, Hsh2d, Hsp90aa1, Hsp90ab1, Hspa14, Hspa4l, Hspa8, Hspa9, Hspb1, Hspb8, Hspbap1, Hspbp1, Hspd1, Hspe1, Hspg2, Hsph1, Hunk, Hus1, Hvcn1, Hyal2, Hydin, Hykk, Hyls1, Iars1, Ibtk, Icam1, Ice2, Idh3b, Ier2, Ier5, Ifi35, Ifit1, Ifnar1, Ifrd2, Ift140, Ift52, Ift80, Igdcc4, Igf2, Igf2bp1, Igf2bp2, Igf2bp3, Igfbp2, Igfbp4, Igsf6, Igtp, Iho1, Ik, Ikbke, Il10rb, Il17rd, Il1rl2, Il36a, Il6st, Ildr2, Ilf2, Ilf3, Ilkap, Immt, Imp4, Impa2, Impdh2, Incenp, Ing1 (PMID 37019170)
- Ing2, Ing3, Ing5, Inka1, Ino80, Ino80e, Inpp5b, Insrr, Ints1, Ints11, Ints12, Ints13, Ints14, Ints15, Ints3, Ints4, Ints7, Ints8, Intu, Ipo11, Ipo8, Ipo9, Ippk, Iqcb1, Iqgap1, Iqgap2, Iqgap3, Irag1, Irak3, Irak4, Ireb2, Irf3, Irf6, Irf9, Irx1, Irx2, Irx3, Irx4, Irx5, Isg20l2, Itga1, Itga10, Itga2, Itga2b, Itga4, Itga5, Itga9, Itgb1, Itgb3, Itgb3bp, Itgb6, Itih5, Itk, Itpkb, Ivd, Iws1, Izumo1, Izumo1r, Jag1, Jam2, Jam3, Jarid2, Jpt1, Jpt2, Kalrn, Kank4, Kars1, Kat14, Kat6b, Kat8, Katna1, Kbtbd6, Kcnd3, Kcnh6, Kctd17, Kctd9, Kdm1b, Kdm2b, Kdm3a, Kdm4a, Kdm5a, Kdr, Kel, Khdrbs1, Khnyn, Khsrp, Kif12, Kif13a, Kif14, Kif18a, Kif1c, Kif22, Kif24, Kif26a, Kif26b, Kifc1, Kifc5b, Kin, Kirrel1, Kirrel2, Klc4, Klf11, Klf3, Klhl30, Klhl31, Klhl40, Klhl41, Klhl6, Klhl9, Klk6, Kmo, Kmt5a, Kmt5b, Kmt5c, Knl1, Knop1, Knstrn, Kntc1, Kpna2, Kpna3, Kpnb1, Krcc1, Kri1, Krit1, Krr1, Krt17, Krt5, Krt7, Krt8, Kti12, Ky, Kynu, L1td1, L3mbtl2, Lama1, Lamb1, Lamb2, Lamc1, Lamc3, Lap3, Large2, Lars1, Lat2, Lbhd1, Lbr, Lcor, Lcp1, Ldhb, Ldlrad3, Ldlrap1 (PMID 37019170)
- Lect2, Lemd1, Leng1, Leo1, Lgals1, Lgals2, Lgals9, Lgi4, Lhfpl2, Lhx1, Lhx5, Lig1, Lima1, Lims1, Lin28a, Liph, Llgl1, Llgl2, Lman1, Lman2l, Lmf2, Lmntd2, Lmod1, Lmx1a, Lonp1, Lonp2, Lox, Lpar6, Lpp, Lpxn, Lrba, Lrig3, Lrp4, Lrp6, Lrr1, Lrrc15, Lrrc17, Lrrc19, Lrrc32, Lrrc38, Lrrc40, Lrrc45, Lrrc47, Lrrk1, Lrtm1, Lrwd1, Lsg1, Lsm14a, Lsm3, Lsm4, Lsm5, Lsm7, Lsm8, Lsp1, Ltbp2, Ltbr, LTO1, Luzp1, Lxn, Ly75, Lyar, Lyl1, Lypla1, Lyrm2, Mab21l3, Macroh2a1, Magi3, Magoh, Mamdc4, Mamstr, Man1b1, Man2a1, Man2b2, Map2k3, Map2k6, Map2k7, Map3k11, Map3k3, Map3k4, Mapk11, Mapk12, Mapk8, Marcksl1, Mars1, Mars2, Mat2a, Matn1, Matn2, Matn3, Matn4, Maz, Mbd1, Mbd2, Mbd3, Mbd4, Mbd6, Mbl2, Mbtps1, Mcam, Mccc1, Mccc2, Mcm2, Mcm7, Mcm8, Mcm9, Mcmbp, Mcoln2, Mcoln3, Mcph1, Mcrs1, Mdga1, Mdh2, Mdk, Saxo6, Mdm2, Mdn1, Me2, Mea1, Mecr, Med1, Med19, Med21, Med27, Med4, Med6, Med7, Medag, Megf10, Megf6, Meox2, Mepce, Mertk, Mest, Metap2, Metrn, Mettl13, Mettl14, Mettl16, Mettl17, Mettl2, Mettl3, Mettl6, Mettl8, Mex3a, Mex3b, Mfap2, Mfap4, Mfng, Mfsd1, Mfsd2a (PMID 37019170)
- Mfsd2b, Mgme1, Mgmt, Mia2, Mib1, Midn, Mif4gd, Miip, Mipol1, Mis12, Mis18bp1, Mitd1, Mks1, Mlec, Mlf1, Mlh1, Mllt1, Mllt10, Mlst8, Mmachc, Mmp19, Mmp1b, Mmp25, Mmp28, Mmrn1, Mmrn2, Mms22l, Mmut, Mnat1, Mnd1, Mns1, Mnt, Mob1a, Mob3a, Mob3b, Mob3c, Mocs1, Mogat2, Mov10, Moxd1, Mpdz, Mphosph8, Mphosph9, Mpl, Mpz, Mpzl2, Mre11a, Mrfap1, Mrnip, Mro, Mroh2a, Mroh7, Mrpl1, Mrpl12, Mrpl13, Mrpl14, Mrpl15, Mrpl19, Mrpl2, Mrpl21, Mrpl24, Mrpl27, Mrpl3, Mrpl37, Mrpl38, Mrpl39, Mrpl41, Mrpl44, Mrpl45, Mrpl46, Mrpl48, Mrpl49, Mrpl54, Mrps18a, Mrps2, Mrps22, Mrps25, Mrps27, Mrps28, Mrps30, Mrps31, Kdg4, Mrps5, Mrps7, Mrrf, Mrtfa, Mrto4, Ms4a14, Ms4a6b, Ms4a6c, Ms4a7, Msantd3, Msh2, Msh3, Msh6, Msi1, Msi2, Msrb3, Mss51, Mst1r, Msto1, Msx1, Msx2, Msx3, Mtap, Mtbp, Mtcl1, Mterf2, Mterf3, Mthfd1, Mthfd1l, Mthfd2, Mthfr, Mtif2, Mtmr4, Mtmr7, Mtor, Mtr, Mtrex, Mtrf1, Mtrf1l, Mxd1, Mxd3, Myadm, Mybbp1a, Mybl1, Mybpc1, Mybph, Mycl, Myct1, Myg1, Myh10, Myh3, Myh7b, Myh8, Myh9, Myl1, Myl12a, Myl2, Myl4, Myl9, Mylk, Mylk3, Mylpf, Mymk, Myo18a, Myo19, Myo1b, Myo1e, Nmi, Myo7b (PMID 37019170)
- Myocd, Myom2, Myom3, Myrf, Myrip, Myt1, Myzap, N4bp2, Naa15, Naa16, Naa25, Naa35, Naa40, Naca, Nacad, Nadk2, Nadsyn1, Naif1, Nap1l1, Nap1l4, Napepld, Nat2, Natd1, Nbl1, Nbn, Ncapd2, Ncapd3, Ncapg, Ncapg2, Ncaph, Ncaph2, Ncbp1, Ncbp2, Ncbp3, Nucleolin, Ncln, Ncoa5, Ncstn, Ndc1, Ndc80, Nde1, Ndor1, Ndst2, Ndst3, Ndufa9, Ndufaf1, Ndufaf2, Ndufb5, Ndufs2, Ndufs4, Ndufs8, Ndufv1, Ndufv2, Neb, Nectin3, Nedd1, Nedd4, Neil3, Nek2, Nelfa, Nelfb, Nelfcd, Nelfe, Nemp2, Nes, Neurod4, Neurog1, Nfam1, Nfatc3, Nfatc4, Nfe2, Nfkb1, Nfkb2, Nfkbiz, Nfu1, Nfxl1, Nfya, Nfyc, Ngdn, Ngfr, Nherf4, Nhlh1, Nhlh2, Nhp2, Nid1, Nid2, Nif3l1, Nifk, Nip7, Nipa2, Nipal4, Nipsnap1, Nit2, Nkain1, Nkapd1, Nkd1, Nkx1-2, Nkx6-2, Nle1, Nlrp4c, Nmd3, Nme4, Nme6, Nme7, Nmnat1, Nmral1, Nmrk1, Noc2l, Noc3l, Noc4l, Nol10, Nol11, Nol7, Nol8, Nol9, Nolc1, Nop14, Nop16, Nop2, Nop53, Nop56, Nop58, Nop9, Nos2, Nos3, Notch1, Notch2, Notch3, Notch4, Noxred1, Npat, Npff, Nphs1, Npm1, Npm3, Npnt, Npr3, Nqo2, Nr2f6, Nr5a2, Nr6a1, Nrarp, Nras, Nrm, Nsa2, Nsd1, Nsd2, Nsfl1c, Nsmce1, Nsmce2 (PMID 37019170)
- Nsmce4a, Nsun4, Nt5c3b, Nt5dc1, Nthl1, Ntn5, Ntrk1, Nuak2, Nubp1, Nucks1, Nudc, Nudcd2, Nudt14, Nudt15, Nudt21, Nudt22, Nudt4, Nudt5, Nudt7, Numa1, Numb, Nup107, Nup133, Nup155, Nup160, Nup188, Nup205, Nup210l, Nup214, Nup37, Nup42, Nup43, Nup50, Nup54, Nup62, Nup93, Nup98, Nxf1, Nxn, Nxpe2, Nxph4, Nxt1, Nynrin, Oaf, Oard1, Oas2, Obi1, Obscn, Obsl1, Oc90, Odc1, Odf2, Ogdh, Ogfr, Ogn, Oip5, Olfml1, Olfml2a, Olig3, Oma1, Onecut1, Onecut2, Onecut3, Opa3, Orc2, Orc3, Orc5, Orc6, Osr1, Ostf1, Otoa, Otog, Otor, Otx1, Otx2, Oxa1l, Oxnad1, P2rx1, P2rx3, P2ry2, P3h1, P3h3, P4ha3, Pa2g4, Pabpc1, Pabpc4, Pabpc4l, Pacsin2, Paf1, Pafah1b3, Paics, Paip2, Pak4, Palb2, Palld, Pals1, Pan2, Panx1, Panx3, Papola, Pard3, Pard3b, Pard6g, Parp1, Parp14, Parp3, Parp4, Parpbp, Parvb, Patl1, Patz1, Pawr, Pax1, Paxbp1, Paxip1, Pbk, Pbrm1, Pbx2, Pbx4, Pcbp1, Pcbp2, Pcid2, Pcna, Pcnp, Pcnt, Pcnx3, Pcolce, Pcp4l1, Pctp, Pdap1, Pdcd11, Pdcd4, Pdcd5, Pdcd6ip, Pdcl, Pdcl3, Pde5a, Pde7a, Pdgfrb, Pdgfrl, Pdia3, Pdik1l, Pdlim2, Pdlim3, Pdlim5, Pdlim7, Pdpn, Pds5a, Pdss2, Pdzrn3 (PMID 37019170)
- Pear1, Peg12, Pelo, Pelp1, Pes1, Pex1, Zfp260, Pex13, Pex5l, Pfas, Pfdn4, Pfdn6, Pfkfb4, Pfpl, Pgap3, Pgbd1, Pgd, Pgghg, Pggt1b, Pgm2, Pgm3, Pgm5, Phactr2, Phb1, Phb2, Phc1, Phc2, Pheta2, Phf11c, Phf14, Phf19, Phf21b, Phgdh, Phip, Phkb, Phlda2, Phldb2, Phrf1, Phtf1, Phykpl, Pi4k2b, Pias4, Pibf1, Pid1, Piezo2, Pif1, Pigh, Pigm, Pigz, Pih1d1, Pik3ap1, Pik3c2a, Pik3cg, Pimreg, Pin1, Pip4p2, Pirt, Pitrm1, Pitx1, Pkd2l1, Pkib, Pkm, Pkmyt1, Pkn2, Pkn3, Pkp2, Pkp3, Pla2g4a, Pla2g4b, Pla2g4c, Pla2g6, Pla2r1, Plaa, Plag1, Plagl2, Plat, Plbd1, Plcb2, Plcb3, Plcd1, Plcg2, Plec, Plekha6, Plekhd1, Plekhg1, Plekhg2, Plekhg3, Plekhh1, Plekhh3, Plekho2, Plin2, Plin3, Plk4, Plod1, Plod2, Plod3, Plrg1, Plscr1, Plvap, Plxnb1, Pmf1, Pmfbp1, Pmpca, Pmpcb, Pms1, Pnn, Pno1, Pnpt1, Poc1a, Poc5, Podxl, Pofut2, Pofut3, Poglut2, Poglut3, Pola2, Polb, Pold1, Pold3, Pole, Pole2, Poli, Poll, Polr1a, Polr1b, Polr1e, Polr2a, Polr2b, Polr2m, Polr3b, Polr3f, Polrmt, Pom121, Pomt1, Pon2, Pop1, Popdc1, Postn, Pot1a, Pot1b, Pou2f3, Pou3f2, Ppa1, Ppa2, Ppan, Ppard, Ppat, Ppbp, Ppfia1, Pphln1, Ppia (PMID 37019170)
- Ppib, Ppid, Ppie, Ppig, Ppih, Ppil1, Ppil2, Ppil3, Ppip5k2, Ppl, Ppm1b, Ppm1d, Ppm1f, Ppm1g, Ppm1m, Ppox, Ppp1cc, Ppp1r10, Ppp1r14a, Ppp1r17, Ppp1r3g, Ppp2r1b, Ppp2r3c, Ppp2r5d, Ppp4c, Ppp4r3a, Ppp6r1, Pprc1, Ppwd1, Prcc, Prcp, Prdm10, Prdm12, Prdm14, Prdm15, Prdm2, Prdm5, Prdm6, Prdx2, Prdx6, Preb, Prelid2, Prelid3b, Prep, Prex2, Prim1, Prima1, Prkcsh, Prkd2, Prkdc, Prkrip1, Prl3d2, Prl4a1, Prl7a1, Prmt1, Prmt3, Prmt5, Procr, Prokr1, Prom2, Prorp, Prorsd1, Pros1, Proser1, Prox2, Prpf3, Prpf31, Prpf38b, Prpf40a, Prpf8, Prps1l3, Prpsap1, Prr22, Prr5l, Prr9, Prrc2a, Prrc2c, Prrg2, Prrx2, Prss52, Prss53, Prss56, Prtg, Prtn3, Psat1, Psip1, Psma1, Psma4, Psma7, Psmc1, Psmc2, Psmc3, Psmc3ip, Psmc4, Psmc5, Psmc6, Psmd12, Psmd13, Psmd14, Psmd2, Psmd4, Psmd6, Psmd7, Psme3, Psme4, Psmg1, Psors1c2, Pspc1, Pstpip1, Ptbp1, Ptbp3, Ptcd2, Ptcd3, Ptges3, Ptgir, Ptgis, Ptgr1, Pth1r, Ptk2, Ptk7, Ptma, Ptov1, Ptpn14, Ptpn6, Ptpn7, Ptprf, Ptprs, Ptrh2, Ptx3, Puf60, Pum3, Pus1, Pus10, Pus7, Pvalb, Pwp2, Pwwp2a, Pwwp3a, Pxylp1, Pycr3, Pym1, Qars1, Qdpr, Qrich1, Qtrt2, R3hcc1l, Rab32, Rab38, Rab3il1, Rab8a (PMID 37019170)
- Rabl2, Rabl3, Racgap1, Rad18, Rad21, Rad23a, Rad23b, Rad50, Rad51ap1, Rad51c, Rad52, Rad54b, Rad54l2, Rad9a, Rae1, Raet1d, Raet1e, Rai14, Ralgds, Raly, Ran, Ranbp1, Ranbp17, Ranbp2, Ranbp3, Ranbp3l, Rangap1, Rap1a, Rars1, Rars2, Rasgrp3, Raver2, Rbbp4, Rbbp5, Rbbp6, Rbbp8, Rbks, Rbl1, Rbm14, Rbm15, Rbm18, Rbm19, Rbm26, Rbm28, Rbm38, Rbm39, Rbm44, Rbm45, Rbm46, Rbm47, Rbm4b, Rbm6, Rbm8a, Rbms2, Rbmxl1, Rbpjl, Rbpms2, Rcc1, Rcc2, Rcl1, Rcn1, Rcn3, Rcor2, Rcsd1, Rdh5, Rdm1, Rdx, Reck, Recql4, Recql5, Reep4, Relb, Reps1, Resf1, Rexo5, Rfc1, Slc19a1, Rfc2, Rfc3, Rfc4, Rfc5, Rflna, Rfwd3, Rfx3, Rfx4, Rgs12, Rgs3, Rhag, Rhbdl3, Rhno1, Rhoa, Rhobtb1, Rhoc, Rhog, Rhoj, Rhoq, Rhpn1, Ric8b, Rif1, Rin1, Ring1, Rinl, Riok1, Riok2, Riox2, Ripk1, Ripk3, Ripply3, Rlbp1, Rmdn2, Rmi2, Rmnd1, Rnaseh2b, Rnaseh2c, Rnd2, Rnd3, Rnf122, Rnf130, Rnf17, Rnf2, Rnf214, Rnf220, Rnf223, Rnf24, Rnf38, Rnf5, Rnf7, Rnf8, Rngtt, Rnh1, Rnpc3, Rnpep, Rnps1, Robo3, Robo4, Rom1, Ror1, Ror2, Rpa1, Rpa3, Rpap1, Rpap2, Rpap3, Rpe, Rpf1, Rpf2, Rpl12, Rpl13a, Rpl14, Rpl15, Rpl18, Rpl19 (PMID 37019170)
- Rpl21, Rpl22l1, Rpl23a, Rpl24, Rpl27a, Rpl29, Rpl3, Rpl32, Rpl35, Rpl35a, Rpl4, Rpl5, Rpl6, Rpl7, Rpl7a, Rpl8, Rplp2, Rpp30, Rprd1b, Rps12, Rps17, Rps18, Rps19, Rps2, Rps23, Rps23rg1, Rps24, Rps25, Rps27a, Rps3, Rps3a1, Rps6, Rps6kc1, Rps8, Rps9, Rpsa, Rpusd2, Rpusd4, Rrbp1, Rreb1, Rrn3, Rrp12, Rrp15, Rrp36, Rrp8, Rrp9, Rrs1, Rsl1d1, Rtcb, Rtf2, Rtkn, Rtkn2, Rtn4ip1, Rttn, Runx1, Runx3, Ruvbl1, Ruvbl2, Rxra, Rxrb, S1pr2, S1pr3, S1pr4, Saal1, Sac3d1, Sae1, Safb, Safb2, Sall4, Samm50, Sap18, Sap30bp, Sapcd2, Sardh, Sarm1, Sarnp, Sars2, Sart1, Sart3, Satb1, Sbspon, Scaf11, Scamp2, Scarf1, Scly, Scn10a, Scn7a, Scrib, Scrn2, Scrn3, Scrt1, Scrt2, Scube2, Scube3, Sdc1, Sde2, Sdha, Sdhb, Sdk2, Sdr9c7, Sdsl, Fut2b, Sec11a, Sec13, Sec14l2, Sec14l3, Sec14l5, Sec23b, Sec24c, Sec31b, Sec61a1, Selenoh, Sema3g, Sema5b, Senp8, Sephs1, Septin11, Serbp1, Serhl, Serp1, Serpinf1, Serping1, Serpinh1, Sertad1, Sertad3, Set, Setd1b, Setdb1, Sf1, Sf3a1, Sf3a2, Sf3b2, Sf3b3, Sfmbt2, Sfswap, Sft2d3, Sfxn4, Sgo1, Sgpl1, Sgpp2, Sgta, Sh2b3, Sh3pxd2a, Shc1, Shcbp1, Shh, Shisa2, Shmt1, Shmt2, Shq1 (PMID 37019170)
- Sike1, Sin3a, Sinhcaf, Sipa1, Sipa1l1, Sipa1l2, Sirt1, Sirt7, Six1, Six5, Ska1, Ska2, Ska3, Skor2, Slbp, Slc10a7, Slc11a1, Slc12a2, Slc12a7, Slc16a1, Slc16a12, Slc16a13, Slc16a9, Slc17a1, Slc22a1, Slc22a6, Slc25a13, Slc25a24, Slc25a34, Slc25a38, Slc25a48, Slc26a2, Slc27a3, Slc27a6, Slc2a10, Slc2a12, Slc34a2, Slc35d1, Slc35d2, Slc35e3, Slc36a3, Slc38a2, Slc38a3, Slc38a4, Slc38a8, Slc39a14, Slc3a1, Slc40a1, Slc43a1, Slc43a3, Slc4a1, Slc4a2, Slc4a7, Slc5a11, Slc5a4b, Slc6a13, Slc7a7, Slc9a3, Slco5a1, Slf1, Slfn4, Slit2, Slk, Sltm, Slx4ip, Smad5, Smagp, Smarca4, Smarca5, Smarcad1, Smarcb1, Smarcc1, Smarcd1, Smarcd2, Smarce1, Smc2, Smc3, Smc4, Smc6, Smchd1, Smg5, Smg8, Smg9, Smim3, Smn1, Smo, Smoc2, Smtn, Smu1, Smyd1, Smyd4, Smyd5, Snai1, Snai2, Snap23, Snapc3, Sned1, Snrnp200, Snrnp25, Snrnp35, Snrnp40, Snrpa, Snrpa1, Snrpb2, Snrpc, Snrpd1, Snrpd2, Snrpd3, Snrpe, Snrpf, Snrpg, Snw1, Snx1, Snx20, Snx5, Snx6, Snx9, Socs4, Socs6, Sost, Sox13, Sox14, Sox15, Sox21, Sp1, Sp2, Spaar, Spaca1, Spag5, Spag7, Sparc, Spart, Spata1, Spata13, Spc24, Spcs3, Specc1, Spg11, Sphk1, Sphk2, Spidr, Spint1, Spo11, Spock1, Spout1, Sprr2h, Sprtn, Spry1, Spsb4, Spta1 (PMID 37019170)
- Srbd1, Srek1, Srfbp1, Srp19, Srp54c, Srp68, Srp9, Srpk1, Srpra, Srrm2, Srsf1, Srsf10, Srsf11, Srsf3, Srsf4, Srsf5, Srsf6, Srsf7, Ssb, Ssbp1, Ssbp3, Ssrp1, St13, St3gal3, St6gal1, Stab1, Steap3, Stil, Stip1, Stk17b, Stk33, Stk35, Stk38, Stk39, Stk40, Stmn1, Stn1, Ston1, Strbp, Strn4, Stt3a, Stxbp4, Styxl2, Suclg1, Suclg2, Sufu, Sult5a1, Sumf2, Sumo2, Sun1, Supt16, Supt20, Supt7l, Supv3l1, Surf6, Susd3, Susd5, Suv39h2, Suz12, Svep1, Svil, Swap70, Syce2, Syde1, Syde2, Syk, Sympk, Syncrip, Syne4, Syngr2, Syngr4, Synpo2l, Sypl2, Szrd1, Szt2, Tab1, Tab2, Tacc2, Taco1, Tada3, Taf11, Taf12, Taf13, Taf15, Taf1d, Taf4b, Taf5, Taf5l, Taf6, Taf7, Taf8, Tagln3, Tal1, Tal2, Tamm41, Tango6, Tarbp2, Tardbp, Tars1, Tars2, Tas1r3, Tax1bp3, Tbc1d1, Tbc1d10b, Tbc1d2, Tbc1d31, Tbc1d9b, Tbck, Tbk1, Tbl3, Tbrg1, Tbrg4, Tbx15, Tbx18, Tcea3, Tcf12, Tcf20, Tcf7l1, Tcirg1, Tcof1, Tcp1, Tctn1, Tdg, Tdp1, Tdp2, Tead2, Tead3, Tec, Tecta, Tectb, Tedc2, Tent5c, Tep1, Terb2, Terf1, Tet1, Tex10, Tex15, Tex19.1, Tfam, Tfap2a, Tfap2c, Tfap2e, Tfdp1, Tfdp2, Tfeb, Tfec, Tfip11, Tfpi, Tgds (PMID 37019170)
- Tgfb1i1, Tgfb3, Tgfbi, Tgfbr1, Tgif1, Tgif2, Tgm2, Tgs1, Th, Thbd, Thbs1, Thbs4, Thg1l, Thoc1, Thoc3, Thoc5, Thoc6, Thop1, Thrap3, Thsd1, Thsd7a, Thumpd1, Thumpd3, Tial1, Ticam2, Tie1, Tigar, Timeless, Timm13, Timm21, Timm44, Timm50, Tinagl1, Tinf2, Tipin, Tjap1, Tjp1, Tjp2, Tlcd3a, Tle1, Tlk1, Tlk2, Tln1, Tln2, Tlr5, Tlx2, Tm6sf2, Tma7, Tmed1, Tmem106a, Tmem120a, Tmem123, Tmem129, Tmem132c, Tmem138, Tmem14c, Tmem165, Tmem170, Tmem176a, Tmem176b, Tmem198b, Tmem201, Tmem209, Tmem216, Tmem253, Tmem260, Cdc50b, Tmem37, Tmem39a, Tmem42, Tmem45a, Tmem51, Tmem80, Tmem86b, Tmem88, Tmem94, Tmpo, Tmtc2, Tmtc4, Tnfaip6, Tnfaip8, Tnfrsf10b, Tnfrsf19, Tnfrsf1a, Tnfrsf25, Tnfrsf4, Tnni1, Tnni2, Tnnt1, Tnnt2, Tnnt3, Tnpo1, Tnpo3, Tns2, Toe1, Tomm34, Tomm40, Tonsl, Top1, Top2a, Top3a, Topors, Tor1aip1, Tox2, Tox3, Tpbg, Tpcn1, Tpcn2, Tpd52l2, Tpgs2, Tpk1, Tpm1, Tpm2, Tpm3, Tpm4, Tpmt, Tpp2, Tpr, Tpst1, Tpx2, Tra2a, Tra2b, Traf2, Traf3ip2, Traf4, Traf5, Traf6, Traip, Tram2, Trap1, Trappc13, Treml1, Treml2, Trhr2, Trib1, Trib3, Tril, Trim10, Trim13, Trim21, Trim27, Trim28, Trim36, Trim37, Trim45, Trim59, Trim6, Trim71, Trim72, Trip13 (PMID 37019170)
- Trip4, Trip6, Trmt10a, Trmt2a, Trmt5, Troap, Trp53, Trp53bp1, Trp53i13, Trpm5, Trpm7, Trpv1, Trrap, Tsc22d2, Tsen2, Tsen54, Tspan11, Tsr1, Tsr3, Tstd2, Ttbk1, Ttc1, Ttc13, Ttc23, Ttc27, Ttc3, Ttc32, Ttc4, Ttc6, Ttf1, Ttf2, Ttll12, Ttll4, Ttn, Tuba1b, Tuba1c, Tubb1, Tubb4b, Tubb5, Tubb6, Tube1, Tubg1, Tubgcp4, Tubgcp5, Tubgcp6, Tulp1, Tulp3, Tut1, Tut4, Twf1, Twist1, Txlna, Txlnb, Txndc15, Txndc5, Txndc9, Txnl4a, Txnrd1, Txnrd2, Tyk2, Tyro3, Tyw1, U2af1, U2af2, U2surp, Uaca, Uba2, Ube2c, Ube2e3, Ube2i, Ube2s, Ube2t, Ube3d, Ubfd1, Ubn1, Ubn2, Ubox5, Ubqln1, Ubtf, Ubxn1, Uchl5, Uck2, Ugt1a7c, Ugt8a, Umps, Unc119b, Unc13b, Unc5b, Unc5c, Uncx, Unk, Upf2, Upf3a, Upp1, Uqcrc1, Urb2, Uri1, Urm1, Uroc1, Urod, Ush1c, Usp10, Usp19, Usp28, Usp39, Usp40, Usp44, Utp11, Utp14b, Utp15, Utp18, Utp20, Utp3, Utp6, Vamp3, Vamp5, Vamp8, Vars1, Vars2, Vav1, Vav3, Vcam1, Vcan, Vcp, Vdac2, Vezf1, Vezt, Vgll3, Vgll4, Virma, Vps33a, Vps4b, Vrk1, Vrk2, Vrk3, Vstm4, Vtn, Vwa3a, Wapl, Wars2, Wasf3, Washc1, Washc2, Washc5, Wbp11, Wdr18, Wdr33, Wdr36, Wdr43, Wdr46 (PMID 37019170)

Compound: decamethrin (MeSH C017180)
